7,12-dimethylbenz(a)anthracene-3,4-dihydrodiol
Homo sapiens, Comparative Toxicogenomics Database, MeSH C024024

Interactions in context:
- [Tetrachlorodibenzodioxin promotes the reaction [CYP1A1 protein results in increased metabolism of 9,10-Dimethyl-1,2-benzanthracene]] which results in increased chemical synthesis of 7,12-dimethylbenz(a)anthracene-3,4-dihydrodiol (PMID 9168260)
